3-Dehydro-2-deoxyecdysone
KEGG compound C16497

## Properties
Formula: C27H42O5
Exact mass: 446.3032
Mol weight: 446.62

## Reactions
2,22-Dideoxy-3-dehydroecdysone + Oxygen + 2 Reduced adrenal ferredoxin + 2 H+ <=> 3-Dehydro-2-deoxyecdysone + 2 Oxidized adrenal ferredoxin + H2O (R08138, EC 1.14.15.44, 1.14.-.-)
3-Dehydro-2-deoxyecdysone <=> 3-Dehydroecdysone (R08139, EC 1.14.-.-)

## Pathways
Insect hormone biosynthesis (map00981)

## Cross-references
PubChem: 47205793
NIKKAJI: J2.567.491J
